C1y-C4a:C1z-*:C1a+O2x-C1a+O4a; O2x-O4a:C1z-*:C1y-C4a
KEGG reaction class RC01566 (atom-type changes at the reaction centre, the different atoms and the matched atoms)

## Substrate-product pairs
Acetaldehyde / (24R,24(1)R)-Fucosterol epoxide

## Reactions
(24R,24(1)R)-Fucosterol epoxide <=> Desmosterol + Acetaldehyde (R03723)
